Organism: Homo sapiens
Source: PhosphoSitePlus regulatory sites

Modified sites with a known effect (3):
- K7 ubiquitylation: _MGEFNEkKTTCGTV | function: protein degradation | note: cell surface downregulation of tetraspanins | PMID 18713730
- K8 ubiquitylation: MGEFNEKkTTCGTVC | function: protein degradation | note: cell surface downregulation of tetraspanins | PMID 18713730
- K17 ubiquitylation: TCGTVCLkYLLFTYN | domain Tetraspanin | function: protein degradation | note: cell surface downregulation of tetraspanins | PMID 18713730

Protein: CD151 (CD151 molecule (Raph blood group))
Protein type: Membrane protein, integral; Membrane protein, multi-pass
UniProt: P48509
